SNORA2B (Homo sapiens): relations recorded in Comparative Toxicogenomics Database

SNORA2B is affected by doxorubicin [PMID 29803840]; leflunomide [PMID 28988120]; sunitinib [PMID 31533062]; versicolorin A [PMID 32106047].